Type: protein
Organism: Homo sapiens

Targets:
1. [this protein] up-regulates SON by binding. PMID 19786495
2. [this protein] is a component of [this protein]/NXF1 (complex). PMID 17001072

Regulator: RBM15
Identifier: Q96T37
Protein name: RNA-binding protein 15